Ortholog: alpha 1,6-mannosyltransferase
KEGG ortholog K05528
Symbol: OCH1
EC: 2.4.1.232

Reactions catalysed:
- GDP-D-mannose + G10694 <=> GDP + G01813 (R08599)

Pathways:
- Various types of N-glycan biosynthesis (map00513)
- Metabolic pathways (map01100)

Modules:
- N-glycan biosynthesis, high-mannose type (M00074)

Functional classification:
- KEGG Orthology (KO) > Brite Hierarchies > Protein families: metabolism > Glycosyltransferases
- Enzymes > 2. Transferases > 2.4  Glycosyltransferases > 2.4.1  Hexosyltransferases > 2.4.1.232  initiation-specific alpha-1,6-mannosyltransferase
- Glycosyltransferases > Glycan extension > Yeast mannan chain
- Glycosyltransferase reactions [br08203.html] > Mannosyltransferase reactions

Genes in model organisms:
- Saccharomyces cerevisiae (budding yeast): OCH1
- Schizosaccharomyces pombe (fission yeast): och1

Cross-references:
- COG: COG3774
- GO: 0000009
- CAZy: GT32

References:
- Nakayama K et al. OCH1 encodes a novel membrane bound mannosyltransferase: outer chain elongation of asparagine-linked oligosaccharides. EMBO J 11:2511-9 (1992) PMID:1628616
